Text mining of the figure suggests these Homo sapiens genes: RP1, COMT, ACD, CAD, RAC1

Caption: Interacting enzyme in the monolignol biosynthetic pathway. Colored boxes represent the interacting enzyme families. Red lines represent interactions indicated in the literature that involve proteins outside of the core monolignol pathway. Abbreviations: phenylalanine ammonia-lyase (PAL); cinnamate 4-hydroxylase (C4H); coumarate 3-hydroxylase (C3H); 4-coumarate: coenzyme A ligase (4CL); hydroxycinnamoyl-CoA shikimate hydroxycinnamoyl transferase (HCT); caffeoyl shikimate esterase (CSE); caffeoyl coenzyme A O-methyltransferase (CCoAOMT); cinnamoyl-CoA reductase (CCR); coniferaldehyde 5-hydroxylase (CAld5H); 5-hydroxyconiferaldehyde O-methyltransferase (COMT); cinnamyl alcohol dehydrogenase (CAD); membrane steroid-binding protein (MSBP); cytochrome P450 reductase (CPR); isoflavone synthase (CYP93C1); plant disease resistance gene 1 (Rp1); Rac family small GTPase 1 (Rac1).
Paper: Enzyme-Enzyme Interactions in Monolignol Biosynthesis. Jack P. Wang, et al. Front Plant Sci. 2018;9:1942. PMC6340093, F1
Pathway figure: Interacting enzyme in the monolignol biosynthetic pathway
